Ortholog: TetR/AcrR family transcriptional regulator, biofilm operon repressor
KEGG ortholog K21453
Symbol: icaR

## Functional classification
KEGG Orthology (KO) > Brite Hierarchies > Protein families: genetic information processing > Transcription factors
Transcription factors > Prokaryotic type > Helix-turn-helix > TetR/AcrR family

## Cross-references
COG: COG1309

## References
Li H et al. Conversion of Staphylococcus epidermidis strains from commensal to invasive by expression of the ica locus encoding production of biofilm exopolysaccharide. Infect Immun 73:3188-91 (2005) doi:10.1128/IAI.73.5.3188-3191.2005
Jefferson KK et al. The teicoplanin-associated locus regulator (TcaR) and the intercellular adhesin locus regulator (IcaR) are transcriptional inhibitors of the ica locus in Staphylococcus aureus. J Bacteriol 186:2449-56 (2004) doi:10.1128/JB.186.8.2449-2456.2004
